MNXR132443: menaquinol oxidase (H(+)-transporting)

Reaction: 2,3-dimethyl-1,4-naphthoquinone (MNXM14123) + 2 H2O (WATER) = 2,3-Dimethylnaphthalene-1,4-diol (MNXM165598) + O2 (MNXM735438)
Not balanced or not checked.
Compounds:
- 2,3-dimethyl-1,4-naphthoquinone (MNXM14123; metacycM:CPD0-2337), C12H10O2, charge 0, SMILES CC1=C(C)C(=O)C2=CC=CC=C2C1=O
- H2O (WATER; mnx:WATER), H2O, charge 0, SMILES [H]O[H]
- 2,3-Dimethylnaphthalene-1,4-diol (MNXM165598; sabiorkM:29602), C12H12O2, charge 0, SMILES CC1=C(O)C2=CC=CC=C2C(O)=C1C
- O2 (MNXM735438; chebi:15379), O2, charge 0, SMILES O=O
EC numbers: 7.1.1.5 (menaquinol oxidase (H(+)-transporting))

The same reaction in each source database:
- SABIO-RK 13899: O2 + 2,3-Dimethylnaphthalene-1,4-diol = 2 H2O + 2,3-Dimethyl-1,4-naphthoquinone
